L-methionine biosynthesis via de novo pathway in Neisseria meningitidis serogroup A / serotype 4A (strain DSM 15465 / Z2491)

Class: Amino-acid biosynthesis

Sub-pathway: L-homoserine from L-aspartate
Step 2 of 3: Aspartate-semialdehyde dehydrogenase, gene asd (NMA0351), UniProt P57008, EC 1.2.1.11
  L-aspartate 4-semialdehyde + phosphate + NADP(+) = 4-phospho-L-aspartate + NADPH + H(+) [RHEA:24284]
  Function: Catalyzes the NADPH-dependent formation of L-aspartate-semialdehyde (L-ASA) by the reductive dephosphorylation of L-aspartyl-4-phosphate.
  Evidence for the pathway: by sequence model

Sub-pathway: L-methionine from L-homocysteine (MetE route)
Step 1 of 1: 5-methyltetrahydropteroyltriglutamate--homocysteine methyltransferase, gene metE (NMA1140), UniProt Q9JUT6, EC 2.1.1.14
  5-methyltetrahydropteroyltri-L-glutamate + L-homocysteine = tetrahydropteroyltri-L-glutamate + L-methionine [RHEA:21196]
  Cofactors: Zn(2+)
  Evidence for the pathway: by sequence model

Sub-pathway: O-succinyl-L-homoserine from L-homoserine
Step 1 of 1: Homoserine O-succinyltransferase, gene metXS (NMA1136), UniProt Q9JUT9, EC 2.3.1.46
  L-homoserine + succinyl-CoA = O-succinyl-L-homoserine + CoA [RHEA:22008]
  Location: Cytoplasm
  Function: Transfers a succinyl group from succinyl-CoA to L-homoserine, forming succinyl-L-homoserine.
  Evidence for the pathway: by sequence model
